A compound

Properties:
Formula: C28H44O
Exact mass: 396.3392
Mol weight: 396.65

Reactions:
5alpha-Ergosta-7,22-diene-3beta,5-diol <=> this compound + H2O (R03675, EC 4.2.1.62)
this compound + hn <=> Vitamin D2 (R03677)
this compound + NADP+ <=> Ergosta-5,7,22,24(28)-tetraen-3beta-ol + NADPH + H+ (R05641, EC 1.3.1.71)
L-Aspartyl-tRNA(Asp) + this compound <=> tRNA(Asp) + Ergosteryl-3beta-O-L-aspartate (R13187, EC 2.3.2.37)
Ergosteryl-3beta-O-L-aspartate + H2O <=> this compound + L-Aspartate (R13190, EC 3.1.1.121)

Pathways:
Steroid biosynthesis (map00100)
Metabolic pathways (map01100)
Biosynthesis of secondary metabolites (map01110)

Modules:
Ergocalciferol biosynthesis, FPP => ergosterol/ergocalciferol (M00102)

Classification:
Compounds with biological roles > Steroids > 28-Carbon atoms > Ergostane derivatives
Lipids > ST  Sterol lipids > ST01 Sterols > ST0103 Ergosterols and C24-methyl derivatives
Lipids > ST  Sterol lipids > ST03 Secosteroids > ST0301 Vitamin D2 and derivatives

The compound described above: Ergosterol
KEGG compound C01694
Also called: Provitamin D2; (3beta,22E)-Ergosta-5,7,22-trien-3-ol

Cross-references:
CAS: 57-87-4
PubChem: 4835
ChEBI: 16933
LIPIDMAPS: LMST01030093
KNApSAcK: C00003652 C00023755
PDB-CCD: ERG[PDBj]
J-GLOBAL: J209.317K
